Organism: Pyrobaculum aerophilum (strain ATCC 51768 / DSM 7523 / JCM 9630 / CIP 104966 / NBRC 100827 / IM2)

Member: Putative [LysW]-aminoadipate semialdehyde/glutamate semialdehyde transaminase, gene lysJ (PAE2515), UniProt Q8ZV07, EC 2.6.1.118, 2.6.1.124
  [amino-group carrier protein]-C-terminal-gamma-(L-lysyl)-L-glutamate + 2-oxoglutarate = [amino-group carrier protein]-C-terminal-N-(1-carboxy-5-oxopentan-1-yl)-L-glutamine + L-glutamate [RHEA:41952]
  [amino-group carrier protein]-C-terminal-gamma-(L-ornithyl)-L-glutamate + 2-oxoglutarate = [amino-group carrier protein]-C-terminal-gamma-(L-glutamyl-5-semialdehyde)-L-glutamate + L-glutamate [RHEA:52672]
  Cofactors: pyridoxal 5'-phosphate
  Location: Cytoplasm
  Evidence for the pathway: by sequence model
Member: Putative [LysW]-lysine/[LysW]-ornithine hydrolase, gene lysK (PAE2798), UniProt Q8ZUG2, EC 3.5.1.130, 3.5.1.132
  [amino-group carrier protein]-C-terminal-gamma-(L-lysyl)-L-glutamate + H2O = [amino-group carrier protein]-C-terminal-L-glutamate + L-lysine [RHEA:48684]
  [amino-group carrier protein]-C-terminal-gamma-(L-ornithyl)-L-glutamate + H2O = [amino-group carrier protein]-C-terminal-L-glutamate + L-ornithine [RHEA:52676]
  Cofactors: Zn(2+), Co(2+)
  Location: Cytoplasm
  Function: Catalyzes the release of L-lysine from [LysW]-gamma-L-lysine and the release of L-ornithine from [LysW]-L-ornithine.
  Evidence for the pathway: by sequence model
Member: Putative [LysW]-L-2-aminoadipate/[LysW]-L-glutamate phosphate reductase, gene lysY (PAE2881), UniProt Q8ZUA0, EC 1.2.1.103, 1.2.1.106
  [amino-group carrier protein]-C-terminal-N-(1-carboxy-5-oxopentan-1-yl)-L-glutamine + phosphate + NADP(+) = [amino-group carrier protein]-C-terminal-N-(1-carboxy-5-phosphooxy-5-oxopentan-1-yl)-L-glutamine + NADPH + H(+) [RHEA:41948]
  [amino-group carrier protein]-C-terminal-gamma-(L-glutamyl-5-semialdehyde)-L-glutamate + phosphate + NADP(+) = [amino-group carrier protein]-C-terminal-gamma-(5-phospho-L-glutamyl)-L-glutamate + NADPH + H(+) [RHEA:52668]
  Location: Cytoplasm
  Function: Involved in both the arginine and lysine biosynthetic pathways.
  Evidence for the pathway: by sequence model
Member: Putative [LysW]-aminoadipate/[LysW]-glutamate kinase, gene lysZ (PAE2882), UniProt Q8ZU99, EC 2.7.2.17, 2.7.2.19
  [amino-group carrier protein]-C-terminal-N-(1,4-dicarboxybutan-1-yl)-L-glutamine + ATP = [amino-group carrier protein]-C-terminal-N-(1-carboxy-5-phosphooxy-5-oxopentan-1-yl)-L-glutamine + ADP [RHEA:41944]
  [amino-group carrier protein]-C-terminal-gamma-(L-glutamyl)-L-glutamate + ATP = [amino-group carrier protein]-C-terminal-gamma-(5-phospho-L-glutamyl)-L-glutamate + ADP [RHEA:52632]
  Location: Cytoplasm
  Function: Involved in both the arginine and lysine biosynthetic pathways. Phosphorylates the LysW-bound precursors glutamate (for arginine biosynthesis), respectively alpha-aminoadipate (for lysine biosynthesis).
  Evidence for the pathway: by sequence model

Sub-pathway: carbamoyl phosphate from bicarbonate
Step 1 of 1: Carbamoyl phosphate synthase small chain, gene carA (PAE0946), UniProt Q8ZY49, EC 6.3.5.5
  hydrogencarbonate + L-glutamine + 2 ATP + H2O = carbamoyl phosphate + L-glutamate + 2 ADP + phosphate + 2 H(+) [RHEA:18633]
  L-glutamine + H2O = L-glutamate + NH4(+) [RHEA:15889]
  Evidence for the pathway: by sequence model
Step 1 of 1: Carbamoyl phosphate synthase large chain, gene carB (PAE0947), UniProt Q8ZY48, EC 6.3.4.16, 6.3.5.5
  hydrogencarbonate + L-glutamine + 2 ATP + H2O = carbamoyl phosphate + L-glutamate + 2 ADP + phosphate + 2 H(+) [RHEA:18633]
  hydrogencarbonate + NH4(+) + 2 ATP = carbamoyl phosphate + 2 ADP + phosphate + 2 H(+) [RHEA:18029]
  Cofactors: Mg(2+), Mn(2+)
  Evidence for the pathway: by sequence model

Sub-pathway: L-arginine from L-ornithine and carbamoyl phosphate
Step 1 of 3: Ornithine carbamoyltransferase, gene argF (PAE1985), UniProt Q8ZW40, EC 2.1.3.3
  carbamoyl phosphate + L-ornithine = L-citrulline + phosphate + H(+) [RHEA:19513]
  Location: Cytoplasm
  Function: Reversibly catalyzes the transfer of the carbamoyl group from carbamoyl phosphate (CP) to the N(epsilon) atom of ornithine (ORN) to produce L-citrulline.
  Evidence for the pathway: by sequence model
Step 2 of 3: Argininosuccinate synthase, gene argG (PAE2884), UniProt Q8ZU97, EC 6.3.4.5
  L-citrulline + L-aspartate + ATP = 2-(N(omega)-L-arginino)succinate + AMP + diphosphate + H(+) [RHEA:10932]
  Location: Cytoplasm
  Evidence for the pathway: by sequence model
Step 3 of 3: Argininosuccinate lyase, gene argH (PAE2887), UniProt Q8ZU95, EC 4.3.2.1
  2-(N(omega)-L-arginino)succinate = fumarate + L-arginine [RHEA:24020]
  Location: Cytoplasm
  Evidence for the pathway: by sequence model

Pathway: L-arginine biosynthesis (amino-acid biosynthesis) in Pyrobaculum aerophilum (strain ATCC 51768 / DSM 7523 / JCM 9630 / CIP 104966 / NBRC 100827 / IM2).
